Organism: Homo sapiens

Steps (the source gives no order):

1. 5-hydroxyindole acetaldehyde to 5-hydroxyindole acetic acid
Inputs: HIALD + NAD
Outputs: NADH + HIAA + H+
Takes place in: mitochondrial matrix
Catalyst: ALDH2 tetramer, aldehyde dehydrogenase (NAD+) activity (EC 1.2.1.3)
5-hydroxyindole acetaldehyde is then catalyzed by aldehyde dehydrogenase to form 5-hydroxyindole acetic acid
Where:
  HIALD = (5-hydroxyindol-3-yl)acetaldehyde
  HIAA = (5-hydroxyindol-3-yl)acetic acid
  ALDH2 tetramer = complex of 4 ALDH2
PMID: 8778744, 17010132

2. MAOA:FAD oxidatively deaminates of 5HT
Inputs: 5HT + O2 + H2O
Outputs: 5HIALD + NH4+ + H2O2
Takes place in: cytosol
Catalyst: MAOA:FAD [mitochondrial outer membrane], primary methylamine oxidase activity (EC 1.4.3.21)
Amine oxidase (flavin-containing) A (MAOA) catalyses the oxidative deamination of biogenic and dietary amines, the regulation of which is critical for mental state homeostasis. MAOA, located on the mitochondrial outer membrane and requiring FAD as cofactor (Weyler 1989), preferentially oxidises biogenic amines such as 5-hydroxytryptamine (5HT), dopamine, noradrenaline and adrenaline (latter three not shown here). 5HT is deaminated to 5-hydroxyindolacetaldehyde (5HIALD).
Where:
  5HT = serotonin(1+)
  5HIALD = (5-hydroxyindol-3-yl)acetaldehyde
  MAOA:FAD = complex of MAOA, FAD(3-)
PMID: 2764901, 6408492
Follows, from another pathway: SERT mediates serotonin uptake

Genes (2): ALDH2, MAOA

These steps make up the pathway: Metabolism of serotonin
Reactome R-HSA-380612; GO: serotonin catabolic process (GO:0042429)

Part of: Clearance of seratonin

Serotonin is first metabolized to 5-hydroxyindole acetaldehyde by monoamine oxidase. 5-hydroxyindole acetaldehyde is then catalyzed by aldehyde dehydrogenase to form 5-hydroxyindole acetic acid.